Poly(A) polymerase (pcnB, PA4727); also called PAP, Plasmid copy number protein

Organism: Pseudomonas aeruginosa PAO1
Location: Cytoplasmic
General function: Involved in RNA binding
Specific function: Polymerase that creates the 3' poly(A) tail found in some mRNA's. Seems to be involved in plasmid copy number control

Metabolites
Adenosine triphosphate; Pyrophosphate

Gene Ontology
Function: adenylyltransferase activity; binding; catalytic activity; nucleic acid binding; nucleotidyltransferase activity; polynucleotide adenylyltransferase activity; RNA binding; transferase activity; transferase activity, transferring phosphorus-containing groups
Process: cellular macromolecule metabolic process; macromolecule metabolic process; metabolic process; mRNA 3'-end processing; mRNA polyadenylation; mRNA processing; RNA metabolic process; RNA processing